CDC14A (Homo sapiens): relations recorded in PhosphoSitePlus

CDC14A has its phosphorylation controlled by CDK1 [PMID 30089874]; DAPK3 [PMID 23186163, 25850435, 33090408].